B3GNT8 (UDP-GlcNAc:betaGal beta-1,3-N-acetylglucosaminyltransferase 8)
Signalling relations curated in SPIKE. Organism: Homo sapiens.

- Interacts with: DLG3 (Y2H) [PMID 16169070]